NOTCH1 (Homo sapiens): relations recorded in INOH
These relations were computed from reaction records, so a cited paper may support only one of the underlying steps. Where INOH names a whole class, such as kinases, every member is listed, tested or not.

NOTCH1 has its state changed by FBXW7 [PMID 9389650, 11425854, 11461910, 11585921, 11818085, 12651094 and 2 more]; FURIN [PMID 9244302, 9653148, 9727485, 10075724, 10221902, 10669757 and 8 more]; ITCH [PMID 10353900, 10940313, 11818085, 12651094, 12682059, 14986688 and 2 more]; LFNG [PMID 9187150, 9207795, 10734111, 10934472, 10935626, 10935637 and 4 more]; MFNG [PMID 9187150, 9207795, 10935626, 10935637, 12464310, 14986688 and 1 more]; PSEN1 [PMID 9620803, 10206645, 10879540, 10882062, 11408475, 12209127 and 9 more]; PSEN2 [PMID 9620803, 10206645, 10879540, 11408475, 12209127, 12651094 and 6 more]; RFNG [PMID 9187150, 9207795, 10935626, 10935637, 12464310, 14986688 and 1 more].
NOTCH1 has its transport controlled by PSEN1 [PMID 9620803, 10206645, 10879540, 12209127, 12651094, 14567914 and 5 more]; PSEN2 [PMID 9620803, 10206645, 10879540, 12209127, 12651094, 14567914 and 5 more].
NOTCH1 is in a complex with DTX1; DTX2; DTX3; NUMB.